A pathway curated in 1 organisms.

Members:
- Diaminobutyrate--2-oxoglutarate aminotransferase (EC 2.6.1.76), 1 protein: L-2,4-diaminobutanoate + 2-oxoglutarate = L-aspartate 4-semialdehyde + L-glutamate
- L-2,4-diaminobutyrate decarboxylase (EC 4.1.1.86), 1 protein: L-2,4-diaminobutanoate + H(+) = propane-1,3-diamine + CO2
- Rhizobactin siderophore biosynthesis protein RhbC, 1 protein
- Rhizobactin siderophore biosynthesis protein RhbD, 1 protein
- Rhizobactin siderophore biosynthesis protein RhbE (EC 1.-.-.-), 1 protein
- Rhizobactin siderophore biosynthesis protein RhbF, 1 protein

Pathway: rhizobactin biosynthesis (siderophore biosynthesis).
